Reaction: 3-oxopropionyl-CoA hydrolase
KEGG reaction R10947

Equation
3-Oxopropionyl-CoA + H2O <=> 3-Oxopropanoate + CoA

Compounds
- H2O (C00001, H2O)
- CoA (C00010, C21H36N7O16P3S)
- 3-Oxopropanoate (C00222, C3H4O3)
- 3-Oxopropionyl-CoA (C05989, C24H38N7O18P3S)

Substrate-product pairs
- CoA / 3-Oxopropionyl-CoA (RC00004)
- 3-Oxopropanoate / 3-Oxopropionyl-CoA (RC00014)

Enzymes
- (methylthio)acryloyl-CoA hydratase (EC 4.2.1.155)

Comment
- the third step of four-step reaction (see R10936, R10945+R10946+R10947+R06973)

Cross-references
- RHEA: 45159
